Pseudomonas aeruginosa UCBPP-PA14 (BioModels MODEL2106110001): Glycine, serine and threonine metabolism
Organism: Pseudomonas aeruginosa UCBPP-PA14
21 reactions and 60 genes.

1. choline dehydrogenase (FAD-dependent), EC 1.1.99.1
   FAD + Choline <=> Betaine aldehyde + FADH2  (cytosol)
   Genes: betA [PA14_70940] or PA14_04780 or PA14_16390 or PA14_10850 or PA14_37100
   Note: *ASB 03/27/14 - tentative subsystem assignment

2. Betaine-aldehyde dehydrogenase, EC 1.2.1.8
   H2O + NAD + Betaine aldehyde => NADH + 2 H+ + BET  (cytosol)
   Genes: styD [PA14_11190] or aldH [PA14_70140] or pcd [PA14_51050] or aldH [PA14_09710] or betB [PA14_70950] or aldH [PA14_02680] or exaC [PA14_38840] or PA14_11810 or pchA [PA14_64740] or gbsA [PA14_37090]

3. BHMT, EC 2.1.1.5
   Homocysteine + BET => L-Methionine + Dimethylglycine  (cytosol)
   Genes: PA14_71420 and PA14_71410 and gbt [PA14_24290]
   Note: LJD 2/3/20 - Updated reaction GPR based on literature evidence. Two genes both found to be required for growth on BET but not on DMG. Kept PA14_24290 from past update

4. Phosphoglycerate dehydrogenase, EC 1.1.1.95
   NAD + 3-Phosphoglycerate <=> NADH + H+ + 3-Phosphonooxypyruvate  (cytosol)
   Genes: serA [PA14_04110]
   Note: *JCT Gene PA0316 added to the reaction

5. Phosphoserine transaminase, EC 2.6.1.52
   2-Oxoglutarate + phosphoserine <=> L-Glutamate + 3-Phosphonooxypyruvate  (cytosol)
   Genes: serC [PA14_23270]
   Note: *JCT Gene PA3167 added to the reaction

6. DABAAT, EC 2.6.1.-, 2.6.1.76
   L-Glutamate + L-Aspartate4-semialdehyde <=> 2-Oxoglutarate + L-2,4-Diaminobutyrate  (cytosol)
   Genes: pvdH [PA14_33500] or PA14_35890
   Note: *JAB 12/04/14 - added PA14 specific duplicate gene

7. Hydroxypyruvate reductase (NADH), EC 1.1.1.26, 1.1.1.29, 1.1.1.81
   NAD + Glycerate <=> NADH + H+ + Hydroxypyruvate  (cytosol)
   Genes: hprA [PA14_61210]

8. Sarcosine oxidase, EC 1.5.3.1
   H2O + O2 + Sarcosine => H2O2 + Glycine + Formaldehyde  (cytosol)
   Genes: soxA [PA14_71500] and soxB [PA14_71470] and soxD [PA14_71490] and soxG [PA14_71510]

9. Glycine oxidase, EC 1.4.3.19, 1.4.3.3
   H2O + O2 + Glycine => NH3 + H2O2 + Glyoxalate  (cytosol)
   Genes: PA14_47850 or PA14_44210 or PA14_67970 or ordL [PA14_28180] or PA14_06960 or PA14_45170 or PA14_39720 or PA14_19400 or PA14_70100 or PA14_60270 or PA14_51040 or PA14_44260 or PA14_19770 or PA14_14010 or hcnC [PA14_36310]

10. Threonine dehydrogenase
   CoA + L-Threonine <=> Acetyl-CoA + Glycine + H2  (cytosol)
   Genes: ydjL [PA14_10900] or fdhA [PA14_71560] or PA14_36660 or adh [PA14_10230]
   Note: *JAB 12/04/14 - curated PA14 gprs (removed two PAO1 genes with no equivalent matches)

11. Glycine-cleavage complex, EC 1.4.4.2
   Glycine + H+ + Lipoylprotein <=> CO2 + S-Aminomethyldihydrolipoylprotein  (cytosol)
   Genes: gcvP2 [PA14_33000] or gcvP1 [PA14_68850]
   Note: *JAB 07/16/14 - corrected subsystem assignment ;PY 06/11/14 Changed rightarrow to leqrightarrow * JCT 04/24/14 - added to replace the glycine cleavage system (rxn00908)

12. aminomethyltransferase, EC 2.1.2.10
   Tetrahydrofolate + S-Aminomethyldihydrolipoylprotein <=> NH3 + 5-10-Methylenetetrahydrofolate + Dihydrolipolprotein  (cytosol)
   Genes: gcvT2 [PA14_33040] or gcvT1 [PA14_68870]
   Note: *JAB 07/16/14 - corrected subsystem assignment ;PY 06/11/14 Changed rightarrow to leqrightarrow * JCT 04/24/14 - added to replace the glycine cleavage system (rxn00908)

13. Glycine hydroxymethyltransferase, reversible, EC 2.1.2.1
   H2O + Glycine + 5-10-Methylenetetrahydrofolate <=> L-Serine + Tetrahydrofolate  (cytosol)
   Genes: glyA1 [PA14_71460] or glyA2 [PA14_33010] or glyA [PA14_60890]

14. L-serine ammonia-lyase, EC 4.2.1.13, 4.3.1.15, 4.3.1.17, 4.3.1.19
   L-Serine <=> NH3 + Pyruvate  (cytosol)
   Genes: sdaA [PA14_33030] or sdaB [PA14_71060]
   Note: *JAB 01/18/14 - changed to reversible on comparison with J2315 model for peptidoglycan synthesis

15. CDPdiacylglycerol-serine O-phosphatidyltransferase reversible
   L-Serine + CDP-diacylglycerol => CMP + H+ + ps_BS  (cytosol)
   Genes: pssA [PA14_62120]
   Note: *ASB 03/27/14 - tentative subsystem assignment

16. Homoserine kinase, EC 2.7.1.39
   ATP + L-Homoserine <=> ADP + O-Phospho-L-homoserine  (cytosol)
   Genes: thrB [PA14_72510] or thrH [PA14_41830]

17. Threonine synthase, EC 4.2.3.1, 4.2.99.2
   H2O + O-Phospho-L-homoserine => Phosphate + H+ + L-Threonine  (cytosol)
   Genes: thrC [PA14_16090]

18. L-threonine dehydrogenase, EC 1.1.1.103
   NAD + L-Threonine <=> NADH + H+ + L-2-Amino-acetoacetate  (cytosol)

19. THRA, EC 4.1.2.5
   L-Threonine => Glycine + Acetaldehyde  (cytosol)
   Genes: PA14_52610 or ltaA [PA14_71440]
   Note: No major changes

20. D-serine deaminase, EC 4.3.1.18
   D-Serine => NH3 + Pyruvate  (cytosol)
   Genes: dsdA [PA14_20650]
   Note: LJD 2/4/20 - Single carbon source utilization is incorrect due to regulation. Pseudomonas can convert D-serine to pyruvate, but presence of serine does not trigger expression of the gene to do so.

21. Phosphoserine phosphatase (L-serine), EC 3.1.3.3
   H2O + phosphoserine => Phosphate + L-Serine + H+  (cytosol)